ACAA2
Type: protein
Organism: Homo sapiens
Identifier: P42765
Protein name: 3-ketoacyl-CoA thiolase, mitochondrial

Targets:
1. ACAA2 up-regulates the quantity of 3-oxo-fatty acyl-CoA (small molecule) by chemical modification. PMID 38656551
2. ACAA2 up-regulates the quantity of coenzyme A(4-) (small molecule) by chemical modification. PMID 38656551
3. ACAA2 down-regulates the quantity of acetyl-CoA(4-) (small molecule) by chemical modification. PMID 38656551
4. ACAA2 down-regulates the quantity of acyl-CoA(4-) (chemical) by chemical modification. PMID 38656551